Organism: Plasmodium falciparum 3D7
Source: Malaria Parasite Metabolic Pathways (MPMP)

Roles in the map and the genes that fill them:
- AP2 - Female: PF3D7_1466400 (AP2 domain transcription factor AP2-SP/EXP)
- AP2 - Male: PF3D7_1222600 (AP2 domain transcription factor AP-G)
- AP2-FG: PF3D7_1317200 (AP2 domain transcription factor AP2-FG)
- AP2-G2: PF3D7_1408200 (AP2 domain transcription factor AP2-G2)
- CCR4-1: PF3D7_0519500 (ccr4 domain-containing protein 1, putative)
- MAPK1 (EC 2.7.11.24): PF3D7_1431500 (mitogen-activated protein kinase 1)
- MAPK2 (EC 2.7.11.24): PF3D7_1113900 (mitogen-activated protein kinase 2)
- Puf1: PF3D7_0518700 (mRNA-binding protein PUF1)

Pathway name: Hypothetical routes to sexual differentiation

Category: Genetic Information Processing > Histones and their modifications
